Hemangiosarcoma
Organism: Homo sapiens
Source: DisGeNet, disease

Members (18):
- ANGPT2, CCND1, COL18A1, CSF3, CTNNB1, FLT1, GJA4, HRAS, JUN, KDR, KRAS, MYC, PLCG1, PTPRB, TEK, TP53, VEGFA, VEGFC